MNXR163875: 2-hydroxyethylphosphonate cytidylyltransferase

Reaction: CTP (MNXM1103718) + 2-hydroxyethylphosphonate (MNXM2067) = diphosphate (MNXM11) + cytidine 5'-{[hydroxy(2-hydroxyethyl)phosphonoyl]phosphate} (MNXM746897)
Mass and charge balanced.
EC numbers: 2.7.7.104 (2-hydroxyethylphosphonate cytidylyltransferase)

The same reaction in each source database:
- KEGG R12498: 2-Hydroxyethylphosphonate + CTP <=> Cytidine 5'-{[hydroxy(2-hydroxyethyl)phosphonoyl]phosphate} + Diphosphate
- MetaCyc RXN-19876: CTP + 2-hydroxyethylphosphonate => cytidine 5'-{[hydroxy(2-hydroxyethyl)phosphonoyl]phosphate} + diphosphate
- Rhea 63420: 2-hydroxyethylphosphonate + CTP = cytidine 5'-{[hydroxy(2-hydroxyethyl)phosphonoyl]phosphate} + diphosphate
- ModelSEED rxn44755: CTP + 2-Hydroxyethylphosphonate = PPi + H+ + 2-hydroxyethylphosphonate-CMP
